SEL1L: pathway-derived functional interactions
Reactome functional interaction network. Organism: Homo sapiens.

- SEL1L acts on [catalysis, same complex, shared input] RPS27A, UBA52, UBB, UBC.
- SEL1L inhibits (-) [inhibition] NOTCH1.
- SEL1L inhibits (-) and is acted on by [activation, inhibition] ATP2A1, ATP2A2, ATP2A3, RAB6A.
- SEL1L is acted on by [expression control] TFAP2A.
- SEL1L is functionally linked, without direction, to [same complex, shared input] CFTR, ERLEC1, OS9, SHH.
- SEL1L is functionally linked, without direction, to [same complex] AMFR, DERL1, DERL2, ERLIN1, ERLIN2, MARCHF6, RNF103, RNF139, RNF185, RNF5, SYVN1, TRIM13, VCP.